Automatic matches of the figure's words to Homo sapiens gene names (unchecked): MRRF, DCK, CDA

Caption: Contribution of thymidylate synthase (TS) in metabolic pathway of gemcitabine. For explanation of symbols and metabolic routes, see text. hENT1, human equilibrative nucleoside transporter; dCK, deoxycytidine kinase; RR, ribonucleotide reductase; 5′-NT, 5′-nucleotidase; CDA, cytidine deaminase.
Paper: Novel Strategy with Gemcitabine for Advanced Pancreatic Cancer. Shuji Komori, et al. ISRN Oncol. 2011;2011:936893. PMC3200206, F4
Pathway figure: Contribution of thymidylate synthase (TS) in metabolic pathway of gemcitabine
